Summary of the ASE pathway model
Improved statistical model checking methods for pathway analysis. Chuan Hock Koh, et al. BMC Bioinformatics. 2012;13(Suppl 17):S15-S15. PMC3521229, F4

Summary of the ASE pathway model. Four regulatory factors lsy-6, cog-1, die-1 and mir-273 form a double-negative feedback loop which determines whether the cells will be ASEL or ASER. In ASEL cells, flp-20, flp-4, gcy-6 and gcy-7 (coded in blue) are expressed, whereas in ASER cells, gcy-5, gcy-22 and hen-1 (coded in red) are expressed [].
